# HrcA regulon

Organism: Azospirillum sp. B510
Source: RegPrecise 3
Regulator type: Transcription factor
Regulation mode: repressor
Size: 2 genes in 1 operons
Method: comparative genomics reconstruction; positions are relative to the first gene's start codon

Regulated operons:
Operon groS-groL
  Site: CTGGCACTCGCCGGGCGGGAGTGCTAA at -90 (score 7.2)
  groS (AZL_003450): Heat shock protein 60 family co-chaperone GroES
  groL (AZL_003460): Heat shock protein 60 family chaperone GroEL

Biological process: Heat shock response
Effector: Heat shock
Regulator family: HrcA
Regulator locus tag: AZL_028240
Regulog: HrcA - Rhodospirillales
